Transition-Metal-Catalyzed Diarylation of Isocyanides with Triarylbismuthines for the Selective Synthesis of Imine Derivatives
Transition-Metal-Catalyzed Diarylation of Isocyanides with Triarylbismuthines for the Selective Synthesis of Imine Derivatives. Shintaro Kodama, et al. Materials (Basel). 2021 Aug;14(15):4271. PMC8348920, S5

A possible pathway for Pd-catalyzed diarylation.
